SOX14 (Homo sapiens): relations recorded in Comparative Toxicogenomics Database
Pathway Commons computed the links between genes from records about chemicals. Many just mean that two genes share a chemical or a treatment in the cited papers.

SOX14 is affected by CGP 52608 [PMID 28238834]; Resveratrol [PMID 23557933]; aflatoxin B1 [PMID 27153756]; arsenite(3-) [PMID 23974009]; benzo[a]pyrene [PMID 27901495]; bisphenol F [PMID 31601247]; deguelin [PMID 19861542]; valproic acid [PMID 29154799].
SOX14 is in a complex with RORA.